MNXR97404: Dihydrofolate reversible lysosomal transport

Reaction: 7,8-dihydrofolate [side 1] = 7,8-dihydrofolate [side 2]
Mass and charge balanced. Transport between compartments.
Compounds:
- 7,8-dihydrofolate (MNXM281; chebi:57451), C19H19N7O6, charge -2, SMILES NC1=NC2=C(N=C(CNC3=CC=C(C(=O)N[C@@H](CCC(=O)[O-])C(=O)[O-])C=C3)CN2)C(=O)N1

The same reaction in each source database:
- BiGG DHFtl (Dihydrofolate reversible lysosomal transport): 7,8-Dihydrofolate [lysosome] = 7,8-Dihydrofolate [cytosol]
- BiGG DHFtm (Dihydrofolate reversible mitochondrial transport): 7,8-Dihydrofolate [mitochondrion] = 7,8-Dihydrofolate [cytosol]
- BiGG EX_dhf_e (7,8-Dihydrofolate exchange): 7,8-Dihydrofolate [model boundary] = 7,8-Dihydrofolate [extracellular]
- ModelSEED rxn09770 (Transport of dihydrofolate, mitochondrial; Transport of dihydrofolate; U146; dihydrofolate reversible transport): Dihydrofolate [inside] = Dihydrofolate [outside]
- VMH DHFtl: 7,8-Dihydrofolate [cytosol] => 7,8-Dihydrofolate [lysosome]
- VMH DHFtm: 7,8-Dihydrofolate [cytosol] => 7,8-Dihydrofolate [mitochondrion]
